A pathway in Homo sapiens.

Steps of the pathway:
- Benzo[a]pyrene leads to 3-hydroxy-benzo[a]pyrene (catalysed by CYP1A1:CYP1B1 complex)
- Benzo[a]pyrene leads to 9-hydroxy-benzo[a]pyrene
- Benzo[a]pyrene leads to Benzo[a]pyrene radical cation (catalysed by Cytochrome P450 peroxidase)
- Benzo[a]pyrene leads to 7-hydroxy-benzo[a]pyrene
- Benzo[a]pyrene leads to 7,8-epoxy-benzo[a]pyrene (catalysed by CYP1A1:CYP1B1 complex)
- 9-hydroxy-benzo[a]pyrene leads to Benzo[a]pyrene-9-sulfate (catalysed by SULT)
- 9-hydroxy-benzo[a]pyrene leads to Benzo[a]pyrene-9-glucuronide (catalysed by Glucuronosyltransferase)
- Benzo[a]pyrene radical cation leads to 6-hydroxy-benzo[a]pyrene
- 6-hydroxy-benzo[a]pyrene leads to Benzo[a]pyrene-1,6-dione
- 6-hydroxy-benzo[a]pyrene leads to Benzo[a]pyrene-6,12-dione
- 6-hydroxy-benzo[a]pyrene leads to Benzo[a]pyrene-3,6-dione
- 7-hydroxy-benzo[a]pyrene leads to Benzo[a]pyrene-7-sulfate (catalysed by SULT)
- 7-hydroxy-benzo[a]pyrene leads to Benzo[a]pyrene-7-glucuronide (catalysed by Glucuronosyltransferase)
- 7,8-epoxy-benzo[a]pyrene leads to 3-hydroxy-benzo[a]pyrene
- 7,8-epoxy-benzo[a]pyrene leads to 9-hydroxy-benzo[a]pyrene
- 7,8-epoxy-benzo[a]pyrene leads to 7-hydroxy-benzo[a]pyrene
- 7,8-epoxy-benzo[a]pyrene leads to 7,8-dihydroxy-7,8-dihydro-benzo[a]pyrene (catalysed by EPHX1)
- 7,8-dihydroxy-7,8-dihydro-benzo[a]pyrene leads to 9,10-epoxy-7,8-dihydroxy-7,8-dihydro-benzo[a]pyrene (catalysed by CYP1B1)
- 7,8-dihydroxy-7,8-dihydro-benzo[a]pyrene leads to Benzo[a]pyrene-7,8-dione (catalysed by AKR1C2:AKR1C3:AKR1A1:AKR1C4:AKR1C1 complex)
- 9,10-epoxy-7,8-dihydroxy-7,8-dihydro-benzo[a]pyrene leads to DNA adducts (dashed line)
- Benzo[a]pyrene-7,8-dione leads to DNA adducts (dashed line)

Gene products (9): CYP3A4, AKR1C2, AKR1C3, CYP1A1, AKR1A1, EPHX1, AKR1C4, AKR1C1, CYP1B1

Small molecules: 9-hydroxy-benzo[a]pyrene, Benzo[a]pyrene-9-sulfate (PubChem-compound 149850), 7,8-dihydroxy-7,8-dihydro-benzo[a]pyrene (Chemspider 24123), Benzo[a]pyrene-7,8-dione (PubChem-compound 105020), Benzo[a]pyrene (PubChem-compound 2336), Benzo[a]pyrene-6,12-dione, Benzo[a]pyrene radical cation, 3-hydroxy-benzo[a]pyrene, 7-hydroxy-benzo[a]pyrene, Benzo[a]pyrene-3,6-dione, Benzo[a]pyrene-7-glucuronide, Benzo[a]pyrene-7-sulfate (PubChem-compound 23703977), Benzo[a]pyrene-9-glucuronide, 9,10-epoxy-7,8-dihydroxy-7,8-dihydro-benzo[a]pyrene (Chemspider 46738), 6-hydroxy-benzo[a]pyrene, 7,8-epoxy-benzo[a]pyrene, Benzo[a]pyrene-1,6-dione (PubChem-compound 18300)

This is the pathway: Benzo(a)pyrene metabolism
Organism: Homo sapiens. WikiPathways WP696.
Classified as: benzo(a)pyrene metabolic pathway; xenobiotics biodegradation pathway; cellular detoxification pathway

Benzene metabolism primarily takes place in the liver, to a variety of products that are transported to the bone marrow where additional metabolism occurs. Several metabolites of benzene are responsible for the toxic effects of benzene including reactive metabolites that covalently bind macromolecules and induce oxidative damage.

Proteins on this pathway have targeted assays available via the CPTAC Assay Portal

Diagram labels: Autoxidation; Isomerisation; + Reactive oxygen species
References:
- Jiang H et al. (2007) Metabolism of benzo[a]pyrene in human bronchoalveolar H358 cells using liquid chromatography-mass spectrometry. Chem Res Toxicol. PMID 17702526
- Boysen G et al. (2003) Analysis of DNA and protein adducts of benzo[a]pyrene in human tissues using structure-specific methods. Mutat Res. PMID 12510015
- Luch A (2005) Nature and nurture - lessons from chemical carcinogenesis. Nat Rev Cancer. PMID 15660110
- Kisselev P et al. (2002) Epoxidation of benzo[a]pyrene-7,8-dihydrodiol by human CYP1A1 in reconstituted membranes. Effects of charge and nonbilayer phase propensity of the membrane. Eur J Biochem. PMID 11952781
- Malejka-Giganti D et al. (1994) Peroxidative metabolism of carcinogenic N-arylhydroxamic acids: implications for tumorigenesis. Environ Health Perspect. PMID 7889863
- Snyder R et al. (1996) An overview of benzene metabolism. Environ Health Perspect. PMID 9118888
- Jin Y et al. (2007) Aldo-keto reductases and bioactivation/detoxication. Annu Rev Pharmacol Toxicol. PMID 16970545